OptFlux repository model iCY1106: Metabolism of terpenoids and polyketides:Carotenoid biosynthesis
Organism: an organism that the file does not name
3 reactions and 3 genes.

1. zeaxanthin epoxidase, EC 1.14.13.90
   H+ + NADH + oxygen + antheraxanthin -> water + nad+ + violaxanthin  (cytoplasm)
   Genes: (MA-173-64) or (MA-189-405) or (MA-297-6)

2. zeaxanthin epoxidase, EC 1.14.13.90
   H+ + NADPH + oxygen + antheraxanthin -> water + nicotinamide adenine dinucleotide phosphate + violaxanthin  (cytoplasm)
   Genes: (MA-173-64) or (MA-189-405) or (MA-297-6)

3. zeaxanthin epoxidase, EC 1.14.13.90
   H+ + NADH + oxygen + zeaxanthin -> water + nad+ + Antheraxanthin  (cytoplasm)
   Genes: (MA-173-64) or (MA-189-405) or (MA-297-6)